DTTP biosynthesis in Bacillus amyloliquefaciens (Bacillus velezensis)

Class: Pyrimidine metabolism

Member: Thymidylate synthase 1, gene thyA1, UniProt O30397, EC 2.1.1.45
  dUMP + (6R)-5,10-methylene-5,6,7,8-tetrahydrofolate = 7,8-dihydrofolate + dTMP [RHEA:12104]
  Location: Cytoplasm
  Evidence for the pathway: by sequence model
Member: Thymidylate synthase 2, gene thyA2, UniProt P54081, EC 2.1.1.45
  dUMP + (6R)-5,10-methylene-5,6,7,8-tetrahydrofolate = 7,8-dihydrofolate + dTMP [RHEA:12104]
  Location: Cytoplasm
  Evidence for the pathway: by sequence model
